Ortholog: phagosome-associated TMK96
KEGG ortholog K13975
Symbol: PATMK

Pathways:
- Amoebiasis (map05146)

References:
- Boettner DR et al. Entamoeba histolytica phagocytosis of human erythrocytes involves PATMK, a member of the transmembrane kinase family. PLoS Pathog 4:e8 (2008) doi:10.1371/journal.ppat.0040008
